# SQLE, squalene epoxidase (Homo sapiens)

Lipid-related gene in the LIPID MAPS Proteome Database (LMP001413). Gene ID 6713. UniProt Q14534.

Synonyms: -
Alternate names: squalene monooxygenase; SE
Map Location: 8q24.1
EC Number: 1.14.13.132
Summary: Squalene epoxidase catalyzes the first oxygenation step in sterol biosynthesis and is thought to be one of the rate-limiting enzymes in this pathway. [provided by RefSeq, Jul 2008]
Catalytic Activity: Squalene + NADPH + O(2) = (3S)-2,3-epoxy-2,3- dihydrosqualene + NADP(+) + H(2)O.
Cofactor: Name=FAD; Xref=ChEBI
Function: Catalyzes the first oxygenation step in sterol biosynthesis and is suggested to be one of the rate-limiting enzymes in this pathway.
Pathway: Terpene metabolism; lanosterol biosynthesis; lanosterol from farnesyl diphosphate: step 2/3.
Similarity: Belongs to the squalene monooxygenase family.
Subcellular Location: Microsome membrane; Multi-pass membrane protein. Endoplasmic reticulum membrane; Multi-pass membrane protein.
Subunit: May form a complex with squalene synthase.
Reactome pathways: Activation of gene expression by SREBF (SREBP)
GO function: flavin adenine dinucleotide binding (IEA); squalene monooxygenase activity (NAS)
GO process: cellular aromatic compound metabolic process (IEA); cholesterol biosynthetic process (TAS); response to organic substance (IEA); small molecule metabolic process (TAS); sterol biosynthetic process (NAS)
GO component: endoplasmic reticulum membrane (TAS); integral component of membrane (IEA)
Domains: Aromatic-ring hydroxylase-like; Pyridine nucleotide-disulphide oxidoreductase, NAD-binding domain; Squalene_epoxidase